A human disease entry

## Genes
  C12orf57 (chromosome 12 open reading frame 57)

Name of this disease: Temtamy syndrome
KEGG disease H02793
Category: Congenital malformation

Temtamy syndrome (TEMTYS) is a syndromic form of intellectual disability characterized by ocular involvement, epilepsy and dysgenesis of the corpus callosum. It has been reported that mutations in C12orf57 cause this disease. It is suggested that C12orf57 is required for development of the human corpus callosum.

## Classification
  Human diseases in ICD-11 classification > 20 Developmental anomalies > LD90  Conditions with disorders of intellectual development as a relevant clinical feature

## Cross-references
  ICD-11: LD90.Y
  OMIM: 218340

## References
  Akizu N et al. Whole-exome sequencing identifies mutated c12orf57 in recessive corpus callosum hypoplasia. Am J Hum Genet 92:392-400 (2013) doi:10.1016/j.ajhg.2013.02.004
  Zahrani F et al. Mutations in c12orf57 cause a syndromic form of colobomatous microphthalmia. Am J Hum Genet 92:387-91 (2013) doi:10.1016/j.ajhg.2013.01.008
  Li J et al. Agenesis of the corpus callosum, optic coloboma, intractable seizures, craniofacial and skeletal dysmorphisms: an autosomal recessive disorder similar  to Temtamy syndrome. Am J Med Genet A 143A:1900-5 (2007) doi:10.1002/ajmg.a.31855
  Alrakaf L et al. Further delineation of Temtamy syndrome of corpus callosum and ocular abnormalities. Am J Med Genet A 176:715-721 (2018) doi:10.1002/ajmg.a.38615
